Relations of Homo sapiens HES6 in Comparative Toxicogenomics Database, through Pathway Commons
Gene-to-gene relations here were derived automatically, often by joining two papers through a shared chemical. They need not mean that one gene acts on the other.

HES6 has its expression controlled by NOG [PMID 27188386].
HES6 is affected by 17beta-estradiol [PMID 23019147, 32145629]; Copper [PMID 20971185, 24690739, 31162603]; Licochalcone B [PMID 33647349]; acrylamide [PMID 32763439]; aflatoxin B1 [PMID 20106945]; aristolochic acid A [PMID 33212167]; benzo[a]pyrene [PMID 27901495]; butanal [PMID 26079696]; cadmium atom [PMID 24376830]; chelator [PMID 31162603]; cisplatin [PMID 27392435, 27594783]; copper(II) sulfate [PMID 19549813]; cyclosporin A [PMID 19770486, 25562108]; diazinon [PMID 22964155]; dioxygen [PMID 26516004]; disulfiram [PMID 24690739]; dorsomorphin [PMID 27188386]; doxorubicin [PMID 30031762]; fonofos [PMID 22847954]; formaldehyde [PMID 27905399]; genistein [PMID 26865667]; hydrogen peroxide [PMID 23410634]; menadione [PMID 23410634]; methylmercury chloride [PMID 34089799]; paracetamol [PMID 29067470, 33387578].
HES6 is affected by parathion [PMID 22847954]; phenylmercury acetate [PMID 26272509, 27188386]; sunitinib [PMID 31533062]; temozolomide [PMID 31758290]; terbufos [PMID 22847954]; tert-butyl hydroperoxide [PMID 23410634]; testosterone [PMID 33359661]; thapsigargin [PMID 22378314]; tunicamycin [PMID 22378314]; valproic acid [PMID 23179753, 27188386, 29154799].